MNXR116027: long-chain-alcohol dehydrogenase

Reaction: 2 NADH (MNXM10) + a long-chain fatty acid (MNXM726854) = a long-chain fatty alcohol (MNXM731259) + 2 NAD(+) (MNXM8) + H2O (WATER)
Not balanced or not checked.
Compounds:
- NADH (MNXM10; chebi:57945), C21H27N7O14P2, charge -2, SMILES NC(=O)C1=CN([C@@H]2O[C@H](COP(=O)([O-])OP(=O)([O-])OC[C@H]3O[C@@H](N4C=NC5=C4N=CN=C5N)[C@H](O)[C@@H]3O)[C@@H](O)[C@H]2O)C=CC1
- a long-chain fatty acid (MNXM726854; metacycM:Long-Chain-Fatty-Acids), C13H24O2*, charge -1, SMILES [*]CCCCCCCCCCCCC(=O)[O-]
- a long-chain fatty alcohol (MNXM731259; metacycM:Long-chain-alcohols), C13H27O*, charge 0, SMILES [*]CCCCCCCCCCCCCO
- NAD(+) (MNXM8; chebi:57540), C21H26N7O14P2, charge -1, SMILES NC(=O)C1=CC=C[N+]([C@@H]2O[C@H](COP(=O)([O-])OP(=O)([O-])OC[C@H]3O[C@@H](N4C=NC5=C4N=CN=C5N)[C@H](O)[C@@H]3O)[C@@H](O)[C@H]2O)=C1
- H2O (WATER; mnx:WATER), H2O, charge 0, SMILES [H]O[H]
EC numbers: 1.1.1.192 (long-chain-alcohol dehydrogenase)

The same reaction in each source database:
- MetaCyc LONG-CHAIN-ALCOHOL-DEHYDROGENASE-RXN: a long-chain fatty alcohol + H2O + 2 NAD+ = a long-chain fatty acid + 2 NADH + 3 H+
- ModelSEED rxn44760: H2O + 2 NAD + Long-chain-alcohols = 2 NADH + 3 H+ + Long-Chain-Fatty-Acids
